# Syt16, synaptotagmin XVI (Mus musculus)

Lipid-related gene in the LIPID MAPS Proteome Database (LMP000314). Gene ID 238266. UniProt Q7TN83.

Synonyms: 6430703N11; Strep14; Syt14l; syt14r
Alternate names: synaptotagmin-16; synaptotagmin 14-like protein; synaptotagmin XIV-related protein
Map Location: 12 C3 12
Function: May be involved in the trafficking and exocytosis of secretory vesicles in non-neuronal tissues. Is Ca(2+)-independent. {ECO:0000269 PubMed:12801916}.
Similarity: Belongs to the synaptotagmin family. {ECO:0000305}.
Similarity: Contains 2 C2 domains. {ECO:0000255 PROSITE- ProRule:PRU00041}.
Subunit: Homodimer. Can also form heterodimers. {ECO:0000269 PubMed:12801916}.
Tissue Specificity: Highly expressed in heart and testis. Moderately expressed in kidney. {ECO:0000269 PubMed:12801916}.
GO function: phospholipid binding (IDA); protein heterodimerization activity (IPI); protein homodimerization activity (IDA)
GO process: exocytosis (IEA)
GO component: integral component of membrane (ISS)
Domains: C2 domain; Synaptotagmin-16